The DNA-delivery Amphipathic Peptide Antibiotics (DAPA) Family (TC 1.D.13)
============================================================

Transporter Classification Database family. Class 1: Channels/Pores; subclass 1.D: Non-Ribosomally Synthesized Channels.

Histidine-containing synthetic amphipathic cationic peptides have been found to have dual activities. They (1) deliver DNA into various cell lines in the tissue culture environment, and (2) serve as antibiotics (Kichler et al., 2003). The α-helical conformation positions the positively charged residues on one face of the helix where they presumably interact with the DNA. Sequences of such peptides are provided by Kichler et al., 2003. One (LAH3) is: K K A L A L G L H L A H L A L H L A L A L K K A. The numbers of histidines, their positions in the sequence, and the pH at which the peptides change from an inplane to a transmembrane alignment are all critical.

The reaction catalyzed by DAPA family members is:

DNA (out) → DNA (in)